Caption: A simplified version of a section of the flavonoid biosynthetic pathway. The flavonols kaempferol, quercetin and myricetin are formed from dihydrokaempferol, dihydroquercetin and dihydromyricetin, respectively, by flavonol synthase (FLS). The double arrows show the points of possible action of multiple enzymes for formation and modification of the anthocyanins. Abbreviations are as follows: CHS, chalcone synthase; CHI, chalcone isomerase; F3H, flavanone 3-hydroxylase; DFR, dihydroflavonol 4-reductase; ANS, anthocyanidin synthase; F3'H, flavonoid 3'-hydroxylase; F3'5'H, flavonoid 3',5'-hydroxylase; F3GT, flavonoid 3-O-glucosyltransferase; A5GT, anthocyanin 5-O-glucosyltransferase; A3'OMT, anthocyanin 3'-O-methyltransferase; A3'5'OMT, anthocyanin 3',5'-O-methyltransferase. The numbering of the 3', 4' and 5' carbon positions is shown on the anthocyanin structure.
Paper: Isolation and antisense suppression of flavonoid 3', 5'-hydroxylase modifies flower pigments and colour in cyclamen. Murray R Boase, et al. BMC Plant Biol. 2010;10:107-107. PMC3095274, F1
Pathway figure: A simplified version of a section of the flavonoid biosynthetic pathway
